Pathway figure: Type I/II cells
Paper: The CD95/CD95L Signaling Pathway: A Role in Carcinogenesis. Amélie Fouqué, et al. Cancer Immunology. 2020 Jan 3 :171-188. PMC7122270, F2
Candidate Homo sapiens genes, from OCR of the figure and alias matching: FADD, BID, XIAP

Caption: Type I/II cells. Binding of transmembrane CD95L to CD95 leads to DISC formation. DISC consists of FADD and procaspase-8. c-FLIP and PEA-15 bind to FADD and prevent caspase-8 recruitment. At the DISC level, aggregation of procaspase-8 promotes its auto-cleavage and activation. Cleaved caspase-8 is then released in the cytosol where it promotes the cascade of caspase activation leading to apoptosis. Type I cells are characterized by an efficient DISC formation, which releases sufficient caspase-8 to directly activate caspase-3. By contrast, type II cells present a weak DISC formation, and the low amount of released caspase-8 activates the mitochondrion-dependent apoptotic pathway to amplify death signal
